EC 6.2.1.36: 3-hydroxypropionyl-CoA synthase (BRENDA)
Reaction: 3-hydroxypropanoate + ATP + CoA = 3-hydroxypropanoyl-CoA + AMP + diphosphate
Class: Ligases > Forming carbon-sulfur bonds > Acid-thiol ligases
Synonyms: 3-hydroxypropionyl-CoA synthetase (AMP-forming)
BRENDA pathways: CO2 fixation in Crenarchaeota; acetate fermentation; alanine metabolism; isoleucine metabolism; lipid metabolism; propanol degradation
KEGG pathways: Biosynthesis of secondary metabolites; Butanoate metabolism; Glycolysis / Gluconeogenesis; Glyoxylate and dicarboxylate metabolism; Methane metabolism; Microbial metabolism in diverse environments
MetaCyc pathways: 2-methylcitrate cycle I; 2-methylcitrate cycle II; 3-hydroxypropanoate cycle; 3-hydroxypropanoate/4-hydroxybutanate cycle; L-isoleucine biosynthesis IV; acetate and ATP formation from acetyl-CoA III; acetate conversion to acetyl-CoA; acrylate degradation II; beta-alanine biosynthesis II; chitin deacetylation; cis-geranyl-CoA degradation; ethanol degradation II; ethanol degradation III; ethanol degradation IV; glyoxylate assimilation; reductive glycine pathway of autotrophic CO2 fixation

Alber, B.E.; Kung, J.W.; Fuchs, G. 3-Hydroxypropionyl-coenzyme A synthetase from Metallosphaera sedula, an enzyme involved in autotrophic CO2 fixation (2008), J. Bacteriol., 190, 1383-1389.
Organisms: Metallosphaera sedula, Metallosphaera sedula DSM 5348, Sulfurisphaera tokodaii, Sulfurisphaera tokodaii DSM 16993
Protein: Msed_1456 (A4YGR1) [Metallosphaera sedula, Metallosphaera sedula DSM 5348]; STK_07830 (Q973W5) [Sulfurisphaera tokodaii, Sulfurisphaera tokodaii DSM 16993]
Natural substrates and products: 3-hydroxypropanoate + ATP + coenzyme A -> 3-hydroxypropanoyl-CoA + AMP + diphosphate (the enzyme is involved in autotrophic CO2 fixation) [Metallosphaera sedula, Sulfurisphaera tokodaii, Sulfurisphaera tokodaii DSM 16993, Metallosphaera sedula DSM 5348]
Substrates and products: 3-chloropropionate + ATP + coenzyme A -> 3-chloropropionyl-CoA + AMP + diphosphate (64% of the activity with 3-hydroxypropionate) [Sulfurisphaera tokodaii, Sulfurisphaera tokodaii DSM 16993]; 3-hydroxypropanoate + ATP + coenzyme A -> 3-hydroxypropanoyl-CoA + AMP + diphosphate [Sulfurisphaera tokodaii, Sulfurisphaera tokodaii DSM 16993]; 3-hydroxypropanoate + ATP + coenzyme A -> 3-hydroxypropanoyl-CoA + AMP + diphosphate (the enzyme is specific for 3-hydroxypropionate and propionate) [Metallosphaera sedula]; 3-hydroxypropanoate + CTP + coenzyme A -> 3-hydroxypropanoyl-CoA + CMP + diphosphate (13% of the activity with ATP) [Metallosphaera sedula]; 3-hydroxypropanoate + UTP + coenzyme A -> 3-hydroxypropanoyl-CoA + UMP + diphosphate (32% of the activity with ATP) [Metallosphaera sedula]; 3-mercaptopropionate + ATP + coenzyme A -> 3-mercaptopropionyl-CoA + AMP + diphosphate (36% of the activity with 3-hydroxypropionate) [Sulfurisphaera tokodaii, Sulfurisphaera tokodaii DSM 16993]; acetate + ATP + coenzyme A -> acetyl-CoA + AMP + diphosphate (42% of the activity with 3-hydroxypropionate) [Metallosphaera sedula]; acetate + ATP + coenzyme A -> acetyl-CoA + AMP + diphosphate (65% of the activity with 3-hydroxypropionate) [Sulfurisphaera tokodaii]; acrylate + ATP + coenzyme A -> acryloyl-CoA + AMP + diphosphate (77% of the activity with 3-hydroxypropionate) [Metallosphaera sedula]; acrylate + ATP + coenzyme A -> acryloyl-CoA + AMP + diphosphate (96% of the activity with 3-hydroxypropionate) [Sulfurisphaera tokodaii]; butyrate + ATP + coenzyme A -> butyryl-CoA + AMP + diphosphate (20% of the activity with 3-hydroxypropionate) [Metallosphaera sedula]; butyrate + ATP + coenzyme A -> butyryl-CoA + AMP + diphosphate (27% of the activity with 3-hydroxypropionate) [Sulfurisphaera tokodaii]; less than 1% of the activity with 3-hydroxypropionate: 3-hydroxybutyrate, crotonate, glycerate, malonate [Metallosphaera sedula, Sulfurisphaera tokodaii, Sulfurisphaera tokodaii DSM 16993, Metallosphaera sedula DSM 5348]; propionate + ATP + coenzyme A -> propionyl-CoA + AMP + diphosphate (98% of the activity with 3-hydroxypropionate) [Sulfurisphaera tokodaii]; propionate + ATP + coenzyme A -> propionyl-CoA + AMP + diphosphate (the enzyme is specific for 3-hydroxypropionate and propionate) [Metallosphaera sedula]
KM: 0.045 mM for ATP (pH 8.5, 45°C) [Metallosphaera sedula]; 0.12 mM for propionate (pH 8.5, 45°C) [Metallosphaera sedula]; 0.18 mM for 3-hydroxypropionate (pH 8.5, 45°C) [Metallosphaera sedula]; 1.42 mM for Acrylate (pH 8.5, 45°C) [Metallosphaera sedula]
kcat: 5.4 s-1 for Acrylate (pH 8.5, 45°C) [Metallosphaera sedula]; 5.6 s-1 for propionate (pH 8.5, 45°C) [Metallosphaera sedula]; 5.7 s-1 for 3-hydroxypropionate (pH 8.5, 45°C) [Metallosphaera sedula]
kcat/KM: 3.8 mM-1 s-1 for Acrylate (pH 8.5, 45°C) [Metallosphaera sedula]; 31.7 mM-1 s-1 for 3-hydroxypropionate (pH 8.5, 45°C) [Metallosphaera sedula]; 46.7 mM-1 s-1 for propionate (pH 8.5, 45°C) [Metallosphaera sedula]
Specific activity: 6.7 µmol/min/mg (pH 8,5, 65°C) [Sulfurisphaera tokodaii]; 18 µmol/min/mg (pH 8,5, 45°C, autotrophically grown cells) [Metallosphaera sedula]
Subunits: dimer (2 * 74000, SDS-PAGE) [Sulfurisphaera tokodaii]; homotetramer (4 * 78000, SDS-PAGE) [Metallosphaera sedula]
Molecular weight: 74000 Da (2 * 74000, SDS-PAGE) [Sulfurisphaera tokodaii]; 78000 Da (4 * 78000, SDS-PAGE) [Metallosphaera sedula]; 140000 Da (gel filtration) [Sulfurisphaera tokodaii]; 340000 Da (gel filtration) [Metallosphaera sedula]
pH optimum: 8.5 (assay at) [Metallosphaera sedula, Sulfurisphaera tokodaii]
Temperature optimum: 45 °C (assay at) [Metallosphaera sedula]; 65 °C (assay at) [Sulfurisphaera tokodaii]
Thermal stability: 80 °C (15 min, stable up to 80°C) [Metallosphaera sedula]; 100 °C (15 min, 50% loss of activity) [Metallosphaera sedula]
Cloning: expression in Escherichia coli [Sulfurisphaera tokodaii]
Purification: recombinant enzyme [Sulfurisphaera tokodaii]

Berg, I.A.; Kockelkorn, D.; Buckel, W.; Fuchs, G. A 3-hydroxypropionate/4-hydroxybutyrate autotrophic carbon dioxide assimilation pathway in Archaea (2007), Science, 318, 1782-1786.
Organisms: Metallosphaera sedula
Protein: Msed_1456 (A4YGR1)
Natural substrates and products: 3-hydroxypropanoate + ATP + coenzyme A -> 3-hydroxypropanoyl-CoA + AMP + diphosphate (the enzyme is involved in the autotrophic 3-hydroxypropionate/4-hydroxybutyrate cycle (autotrophic carbon dioxide assimilation pathway in archaea))
Substrates and products: 3-hydroxypropanoate + ATP + coenzyme A -> 3-hydroxypropanoyl-CoA + AMP + diphosphate
Temperature optimum: 55 °C (assay at)
Names used: 3-hydroxypropionyl-CoA synthetase (AMP-forming)